Ortholog: small nucleolar RNA SNORD66
KEGG ortholog K27211
Symbol: SNORD66

Genes in model organisms
- Homo sapiens (human): 124900230, 124900451, SNORD66
- Mus musculus (house mouse): Snord66
- Rattus norvegicus (rat): Snord66
